Compound: Montanin
KEGG compound C09135

Properties:
* Formula: C32H48O8
* Exact mass: 560.3349
* Mol weight: 560.72

Classification:
* Phytochemical compounds > Terpenoids > Diterpenoids (C20) > Others

Cross-references:
* CAS: 66583-55-9
* PubChem: 11327
* KNApSAcK: C00003455
* NIKKAJI: J128.777J
